Regulog: SoxR - Comamonadaceae
Species: Comamonadaceae
Database: RegPrecise 3
Biological process: Superoxide stress response
Effector: Paraquat
Regulator family: MerR
Regulator type: Transcription factor
Regulation mode: activator (repressor)
Genomes: Polaromonas sp. JS666 (2 genes); Acidovorax avenae subsp. citrulli AAC00-1 (6 genes); Delftia acidovorans SPH-1 (4 genes); Comamonas testosteroni KF-1 (3 genes); Variovorax paradoxus S110 (2 genes)
Most common sites: ACCTCAAGTAAAGTTGAGGT, ACCTCAACTTTACTTGAGGT, ACCTCAACAATGGTTGAGGT, ACCTCAACTAAACTTGAGGT, ACCTCAAGTTTAGTTGAGGT, ATCTCAACCGCACTTGAGGT

Regulated gene orthologs, most conserved first:
- soxR (Redox-sensitive transcriptional activator, MerR family): 5 of 5 genomes (Bpro_1373, Aave_2276, Daci_1189, CtesDRAFT_3229, Vapar_4431)
- PF01042 (Endoribonuclease L-PSP): 3 of 5 genomes (Aave_2275, Daci_1188, CtesDRAFT_3230)
- PF07690 (Permease of the major facilitator superfamily): 3 of 5 genomes (Aave_2274, Daci_3895, CtesDRAFT_3231)
- PF03992 (Monooxygenase): 1 of 5 genomes (Bpro_1374)
- mexE (RND transporter, membrane fusion protein): 1 of 5 genomes (Aave_1362)
- mexF (RND transporter, membrane fusion protein): 1 of 5 genomes (Aave_1363)
- oprN (RND transporter, outer membrane protein): 1 of 5 genomes (Aave_1364)
